Pathway figure: Chemical Structures of Phloroglucinol and Subunits of Four Different Structural Classes of Phlorotannins.Boxed area shows the biosynthesis of a phloroglucinol by a bacterial type III PKS (PhlD) in P
Paper: Structure/Function Analysis of a Type III Polyketide Synthase in the Brown Alga Ectocarpus siliculosus Reveals a Biochemical Pathway in Phlorotannin Monomer Biosynthesis. Laurence Meslet-Cladière, et al. Plant Cell. 2013 Aug;25(8):3089-3103. PMC3784601, F1

Caption: Chemical Structures of Phloroglucinol and Subunits of Four Different Structural Classes of Phlorotannins.Boxed area shows the biosynthesis of a phloroglucinol by a bacterial type III PKS (PhlD) in P. fluorescens from malonyl-CoA as the sole substrate. The polymerization steps of phloroglucinol (1,3,5-trihydroxybenzene) condensation are not known, and only the phloroglucinol synthesis from the acetate-malonate pathway was hypothesized by a process that may involve a polyketide synthase-type enzyme complex in brown algae.
